Ortholog: U-box domain-containing protein 42/43/44
KEGG ortholog K28412
Symbol: PUB42_43_44
EC: 2.3.2.27

[Genes in model organisms]
  Arabidopsis thaliana (thale cress): SAUL1, AT1G68940, PUB43
  Oryza sativa japonica (Japanese rice): 4325756, 4330595, 4340750, 4351974, 9269482
